Pathway figure: Roles of Cardiovascular H2-Histamine Receptors Under Normal and Pathophysiological Conditions
Paper: The Roles of Cardiovascular H2-Histamine Receptors Under Normal and Pathophysiological Conditions. Joachim Neumann, et al. Front Pharmacol. 2021;12:732842. PMC8720924, F2

Caption: Scheme: putative mechanisms of interaction between H1- or H2-histamine receptors and other GTP-binding protein-coupled heptahelical receptors in the sarcolemma of a cardiomyocyte. As delineated in , H2-histamine receptors after stimulation by endogenous histamine or by the exogenous H2-histamine receptor selective agonists like dimaprit will elevate via stimulatory GTP-binding proteins (Gs) the activity of sarcolemmal adenylyl cyclases (AC). Thus, more cAMP is formed and cAMP-dependent protein kinases (PKA) are activated. This leads to a subsequent phosphorylation and activation of cardiac regulatory proteins (RP). Their phosphorylation (compare for details) leads to an increase in force of contraction. The same pathway is used by the cardiac 5-HT4-serotonin receptor stimulated by endogenous serotonin or the β-adrenoceptors (β-AR) stimulated by exogenous isoproterenol to increase cAMP and thereafter force of contraction. The increase of force of contraction induced by histamine by acting on H2-histamine receptors is abrogated by additionally acting endogenous compounds like adenosine acting on A1-adenosine receptors or endogenous acetylcholine (or exogenous carbachol) stimulating M2-muscarinic receptors. Three pathways may be used by M2-muscarinic receptors and A1-adenosine receptors. They may inhibit via inhibitory G-proteins (Gi/oα) the activity of AC, thereby reduce cAMP content and thus decrease force of contraction. In addition, A1-adenosine and M2-muscarinic receptors can activate sarcolemmal potassium ion channels: this shortens the duration of the action potential; less time is available for trigger Ca2+ to enter the cell via L-type Ca2+ channels (see ), cytosolic Ca2+ declines and force falls. Lastly, M2-muscarinic and A1-adenosine receptors may directly or indirectly activate protein phosphatases (PP, see ) which would reduce the phosphorylation state and subsequently the force in the myocardium. Moreover, as shown in , H1-histamine receptors, may activate phospholipase A2 (PLA2), thereby activating cyclooxygenase 2 (COX2) which generates metabolites of arachidonic acid which can elevate force of contraction. Finally, there seems to be a direct interaction whereby the H2-receptor stimulation can reduce the activity of the H1-histamine receptor.
